LRRFIP2: innate immunity interactions
Curated in InnateDB. Organism: Homo sapiens.

- LRRFIP2 interacts with MYD88 (physical association). anti tag coimmunoprecipitation, epithelial cell, embryonic kidney cell line, PMID 21220426; affinity chromatography technology, PMID 19265123; affinity chromatography technology, PMID 23036196